A KEGG ortholog group

Functional classification
KEGG Orthology (KO) > Not Included in Pathway or Brite > Unclassified: metabolism > Enzymes with EC numbers
Enzymes > 2. Transferases > 2.7  Transferring phosphorus-containing groups > 2.7.4  Phosphotransferases with a phosphate group as acceptor > 2.7.4.33  this ortholog

Name of this ortholog: AMP-polyphosphate phosphotransferase
KEGG ortholog K23753
Symbol: ppk2, pap
EC: 2.7.4.33

Genes in model organisms
Pseudomonas aeruginosa PAO1: PA3455
Synechocystis sp. PCC 6803: slr1363

Cross-references
COG: COG2326

References
Nocek B et al. Polyphosphate-dependent synthesis of ATP and ADP by the family-2 polyphosphate kinases in bacteria. Proc Natl Acad Sci U S A 105:17730-5 (2008) doi:10.1073/pnas.0807563105
